Regulon: SCO5778 regulon
Species: Streptomyces coelicolor A3(2)
Database: Abasy Atlas

Activated targets (4):
- SCO5777: strong evidence
- SCO5776: strong evidence
- SCO5775: strong evidence
- SCO5774: strong evidence
